Pathway figure: Triple Health Threat of Diabetes, Obesity, and Cancer—Epidemiology, Disparities, Mechanisms, and Interventions
Paper: The Triple Health Threat of Diabetes, Obesity, and Cancer—Epidemiology, Disparities, Mechanisms, and Interventions. Justin C. Brown, et al. Obesity (Silver Spring). ;29(6):954-959. PMC8152945, F2

Caption: A simplified overview of the phosphatidylinositol 3-kinase, protein kinase B, mammalian target of rapamycin (PI3K-Akt-mTOR) pathway. The PI3K-Akt-mTOR pathway has been implicated in obesity, diabetes, and cancer risk, make this pathway a useful bridge between population studies and mechanistically based interventions.
